Pathway figure: Altered metabolism as the source of nadph biosynthesis
Paper: Metabolic Regulation of Redox Balance in Cancer. Vinee Purohit, et al. Cancers (Basel). 2019 Jul;11(7):955. PMC6678865, Figure 4
Candidate Homo sapiens genes, from OCR of the figure and alias matching: PGD, G6PD, PSAT1, PSPH, IDH1, ME1, NNT, IDH2, GOT1, GOT2

Caption: Altered metabolism as the source of nadph biosynthesis. The principal metabolic pathways that generate NADPH are numbered in blue with key enzymes shown in red. These include (1) the pentose phosphate pathway (PPP) in which conversion of Glucose-6-phosphate (G6P) to 6-phosphogluconolactone (6-PGL) and 6-phosphogluconate (6-PG) to ribulose-phosphate (Ru5P) generates 2 NADPH molecules. (2) Another mechanism of NADPH production is via the conversion of malate to pyruvate by malic enzyme 1. (3) The third reaction mediating NADPH production is the methylenetetrahydrofolate dehydrogenase (MTHFD)-mediated conversion of 5,10-methylenetetrahydrofolate (CH2-THF) to methenyltetrahydrofolate (CH-THF). (ME1). (4) Iso-citrate dehydrogenases (IDH) and (5) nicotinamide nucleotide transhydrogenases (NNT) are other routes of NADPH production in cancer cells. (LAT = Large neutral amino acid transporter, ASCT = Alanine, Serine Cysteine transporter, MCT = monocarboxylate transporters, GLUT = glucose transporter, G-3-P = glyceraldehyde-3-phosphate, 3P serine = 3 phosphoserine, 3P pyruvate = 3 phosphopyruvate, 3PG = 3 phosphoglycerate, PEP = Phosphoenolpyruvate, THF = tetrahydrofolate, CHOTHF = 10-formyl-tetrahydrofolate, OAA = oxaloacetate, Gln = glutamine, Glu = glutamate, α-KG = α-Ketoglutarate, Asp= Aspartic acid, G-6-PD = glucose-6-phosphate dehydrogenase, PGD = phosphogluconate dehydrogenase, PHGDH = phosphoglycerate dehydrogenase, PSAT1= phosphoserine aminotransferase 1, PSPH = phosphoserine phosphatase, SHMT = serine hydroxymethyltransferase, GLS = glutaminase, GLUD = glutamate dehydrogenase, GOT1/2 = glutamic oxaloacetic transaminase, MDH1 = malate dehydrogenase 1, IDH1* = mutant isocitrate dehydrogenase, D-2-HG = D-2-hydroxyglutarate).
